Curated chemical-gene interactions, Comparative Toxicogenomics Database
Organism: Homo sapiens

The compound results in increased activity of protein:
- CASP3, CASP9 (PMID 22001388)

The compound affects the localization of mRNA:
- GSTA1, GSTA2 (PMID 23154127)

The compound metabolite results in decreased activity of protein:
- TOP2A, TOP2B (PMID 27422292)

The compound results in decreased activity of protein:
- TOP2A, TOP2B (PMID 27422292)

The compound affects the activity of protein:
- CYP1A1 (PMID 26474839)

The compound affects the expression of mRNA:
- CYP1A1 (PMID 26474839)

The compound affects the localization of protein:
- NFE2L2 (PMID 23154127)

Interactions in context:
- AHR protein affects the reaction [the compound affects the expression of CYP1A1 mRNA] (PMID 26474839)

Effects on cell and tissue processes:
- the compound results in increased cell death, in Hep G2 Cells (PMID 26474839)
- [alternariol co-treated with the compound] results in increased negative regulation of cell growth, in HCT116 Cells (PMID 25496143)
- the compound results in increased negative regulation of cell growth, in HCT116 Cells (PMID 25496143)
- [alternariol co-treated with the compound] results in increased negative regulation of cell population proliferation, in HCT116 Cells (PMID 25496143)
- the compound results in increased negative regulation of cell population proliferation, in HCT116 Cells (PMID 25496143)
- [alternariol co-treated with the compound] results in increased positive regulation of apoptotic process, in HCT116 Cells (PMID 25496143)
- the compound results in increased positive regulation of apoptotic process, in HCT116 Cells (PMID 25496143)
- [alternariol co-treated with the compound] results in increased positive regulation of mitochondrial depolarization, in HCT116 Cells (PMID 25496143)
- the compound results in increased positive regulation of mitochondrial depolarization, in HCT116 Cells (PMID 25496143)
- [alternariol co-treated with the compound] results in increased positive regulation of mitochondrial membrane permeability involved in apoptotic process, in HCT116 Cells (PMID 25496143)
- the compound results in increased positive regulation of mitochondrial membrane permeability involved in apoptotic process, in HCT116 Cells (PMID 25496143)
- the compound results in increased positive regulation of reactive oxygen species biosynthetic process, in Esophagus, Cell Line, Tumor (PMID 27422292)
- the compound results in increased positive regulation of transcription from RNA polymerase II promoter in response to oxidative stress, in Esophagus, Cell Line, Tumor (PMID 27422292)
- the compound results in increased reactive oxygen species biosynthetic process, in Hep G2 Cells (PMID 26474839)
- the compound results in increased reactive oxygen species biosynthetic process, in HT29 Cells (PMID 26474839)
- the compound results in increased reactive oxygen species biosynthetic process, in Esophagus, Cell Line, Tumor (PMID 26474839)

Compound: alternariol monomethyl ether (MeSH C018206)
